Mechanisms through which biological sex could affect BBB integrity
Sex differences in the blood–brain barrier and neurodegenerative diseases. Callie M. Weber, et al. APL Bioeng. 2021 Mar;5(1):011509. PMC7968933, F2

Mechanisms through which biological sex could affect BBB integrity. (a) Estrogen increases NO production. In the classic genomic pathway, estradiol (E2) binds to transmembrane estrogen receptors, which are then internalized and dimerize before binding to E2 response elements. The complex then regulates eNOS transcription and, thus, NO production. In the non-classic genomic pathway, E2 binds to either ER-associated GPCRs or GPR30, which triggers an intracellular signaling cascade including MAPK/ERK, PI3K, and cAMP. This then leads to increased eNOS transcription and NO production through co-factors such as SP-1, AP-1, and NF-κB. In the non-genomic pathway, E2 binding to ER-associated GPCRs or GPR30 activates Akt, which phosphorylates eNOS at Ser1177 and enables NO production. (b) Increased MMP-9 and MMP-2 or decreased TIMP1 and TIMP2 could lead to collagen IV degradation in the BBB extracellular matrix and break down claudin-5, occludin, and ZO1 to decrease BBB integrity. (c), Estrogen may inhibit the RhoA/ROCK2 pathway to maintain BBB integrity. Inflammatory cytokines bind to CCR2, which activates RhoA/ROCK2 to inhibit MLCP. This leads to tight junction protein internalization and degradation as well as actin stress fiber formation, which contracts the cell and pulls apart the BBB. E2 binding inhibits RhoA/ROCK2 to maintain the BBB. (d) In the presence of inflammatory cytokines, downstream GPCR signaling from E2 binding to ERs leads to ANXA1 phosphorylation, which stabilizes tight junction proteins and inhibits NF-κB to downregulate VCAM-1 and ICAM-1 expression on the plasma membrane. This then reduces the inflammatory response and leukocyte transmigration.

Candidate Homo sapiens genes, from OCR of the figure and alias matching: SP1, ROCK2, RHOA, CDH5, TIMP1, ANXA1, TIMP2, RHO, VCAM1, ICAM1, CCR2
